homogalacturonan biosynthesis

Organisms with evidence: Glycine max, Arabidopsis thaliana, Nicotiana tabacum, Pisum sativum
Source: PlantCyc 17.0

Identifier: PWY-1061
Pathway class: Primary Cell Wall; Polysaccharide Biosynthesis
Expected taxonomic range: Embryophyta
References: PMID 10805450, 11554482, 11553763, 10482684

Summary:
Homogalacturonan (HGA) is a linear chain of 1,4-linked a-D-galacturonic acid residues in which some of the carboxyl groups are methyl esterified. HGA accounts for up to 60% of the pectin found in primary cell walls of all plants. To synthesize HGA, UDP-galacturonate is formed from UDP-glucuronate in the cytosol. UDP- galacturonate is then transported into the Golgi by a proposed UDP- galacturonate:UMP antiporter. The galacturonate residue is transferred onto a growing HGA chain. Some of the newly added galacturonate residues are methyl esterifed at the C-6 carboxyl group. Vesicles containing the newly synthesized HGA are targeted to and fuse with the plasmamembrane thereby releasing the HGA into the exocellular space for subsequent incorporation into the wall.

Reactions in order:
1. a homogalacturonan + UDP-α-D-galacturonate => a homogalacturonan + UDP (EC 2.4.1.43; 2.4.1.43-RXN)
   enzyme: UDP-D-galacturonate:1,4-a-poly-D-galacturonate 4-a-D-galacturonosyltransferase [Pisum sativum], gene not recorded (protein α 1,4-galacturonosyltransferase); evidence: PMID 11553763. Note: The catalytic activity of the enzyme has been shown located in the lumen of the Golgi.
   enzyme: polygalacturonate 4-α-galacturonosyltransferase [Arabidopsis thaliana], encoded by GAUT1 (AT3G61130); evidence: PMID 16540543. Note: An N-terminally truncated version of the Arabidopsis thaliana gene AT3G61130 (GAUT1) located downstream of a Trypanosoma cruzi mannosidase signal sequence, a polyhistidine tag, and two copies of a hemagglutinin (HA) epitope in the mammalian expression vector pEAK10 was generated. The protein was partially purified by immunoprecipitation and determined to possess polygalacturonate 4-α-galacturonosyltransferase activity.
   enzyme: UDP-D-galacturonate:1,4-a-poly-D-galacturonate 4-a-D-galacturonosyltransferase [Nicotiana tabacum], gene not recorded (protein α 1,4-galacturonosyltransferase); evidence: PMID 11553763. Note: alpha 1,4-galacturonosyltransferase has been solubilized from a tobacco membrane fraction preparation. Using an acceptor homogalacturonan modified either at the reducing end or at the non-reducing end, the enzyme has been shown catalyze the elongation of homogalacturonan at the non-reducing end. The solubilized enzyme transferred C14 labeled galacturonate from UDP-galacturonate to a homogalacturonan acceptor with polymerization degree of 15 and formed a homogalacturonan with polymerization degree of 16.
2. S-adenosyl-L-methionine + a homogalacturonan => methyl-esterified homogalacturonan + S-adenosyl-L-homocysteine + H+ (EC 2.1.1; RXN-2081)
   enzyme: homogalacturonan methyltransferase [Nicotiana tabacum], gene not recorded; activated by a phosphatidylethanolamine, Mn2+, a phosphatidylcholine; inhibited by a 1-phosphatidyl-1D-myo-inositol, Mn2+, ATP, magnesium dichloride, GTP
   enzyme: pectin methyltransferase [Glycine max], gene not recorded; inhibited by Mn2+, Cu2+, Fe3+, S-adenosyl-L-homocysteine, Ca2+, Zn2+

Genes (1): GAUT1
